EC 1.11.1.11: L-ascorbate peroxidase

Reaction catalysed:
- L-ascorbate + H2O2 = L-dehydroascorbate + 2 H2O
Other names: ascorbic acid peroxidase
Comments:
- Oxidizes ascorbate and low molecular weight aromatic substrates.
- The monodehydroascorbate radical produced is either directly reduced back to ascorbate by EC 1.6.5.4 or undergoes non-enzymatic disproportionation to ascorbate and dehydroascorbate.
Class: Oxidoreductases (EC 1.-.-.-) > Acting on a peroxide as acceptor (EC 1.11.-.-) > Peroxidases (EC 1.11.1.-)
Rhea reactions: L-ascorbate + H2O2 = L-dehydroascorbate + 2 H2O (RHEA:22996)
Cofactors recorded on its proteins: heme b (20)

Swiss-Prot proteins (20 in 6 organisms):
- Arabidopsis thaliana (Mouse-ear cress): APX1 (Q05431), APX2 (Q1PER6), APX3 (Q42564), APX5 (Q7XZP5), APX6 (Q8GY91), APXS (Q42592), APXT (Q42593)
- Hydra viridissima (Green hydra) (Chlorohydra viridissima): APX1 (Q539E5)
- Oryza sativa subsp. indica (Rice): APX1 (A2XFC7), APX3 (Q01MI9)
- Oryza sativa subsp. japonica (Rice): APX1 (Q10N21), APX2 (Q9FE01), APX3 (Q0JEQ2), APX4 (Q6ZJJ1), APX5 (P0C0L0), APX6 (P0C0L1), APX7 (Q7XJ02), APX8 (Q69SV0)
- Pisum sativum (Garden pea) (Lathyrus oleraceus): APX1 (P48534)
- Pseudotsuga menziesii (Douglas-fir) (Abies menziesii): P85940
